Cation Diffusion Facilitator (CDF) Superfamily (Transporter Classification Database)
============================================================

Paulsen, I.T. and M.H. Saier, Jr. (1997). A novel family of ubiquitous heavy metal ion transport proteins. J. Membr. Biol. 156: 99-103.
Matias, M.G., K.M. Gomolplitinant, D.G. Tamang, and M.H. Saier, Jr. (2010). Animal Ca2+ release-activated Ca2+ (CRAC) channels appear to be homologous to and derived from the ubiquitous cation diffusion facilitators. BMC Res Notes 3: 158.
1.A.52 - The Ca2+ Release-activated Ca2+ (CRAC) Channel (CRAC-C) Family2.A.4 - The Cation Diffusion Facilitator (CDF) Family
2.A.19 - The Ca2+:Cation Antiporter (CaCA) Family
2.A.103 - The Bacterial Murein Precursor Exporter (MPE) Family